Organism: Burkholderia thailandensis (strain ATCC 700388 / DSM 13276 / CCUG 48851 / CIP 106301 / E264)

Member: Polyketide biosynthesis protein ThaF, gene thaF (BTH_II1675), UniProt Q2T4N0, EC 2.3.1.39
  holo-[ACP] + malonyl-CoA = malonyl-[ACP] + CoA [RHEA:41792]
  Location: Cytoplasm
  Function: Involved in production of the polyketide antibiotic thailandamide (Probable). Probably has an acyl transferase activity and could also have a flavin mononucleotide-dependent oxidoreductase activity (By similarity).
  Evidence for the pathway: curator inference (PMID:20853892)
Member: Polyketide synthase ThaG, gene thaG (BTH_II1674), UniProt Q2T4N1
  Cofactors: pantetheine 4'-phosphate
  Location: Cytoplasm
  Function: Involved in production of the polyketide antibiotic thailandamide.
  Evidence for the pathway: curator inference (PMID:20853892)
Member: Polyketide synthase ThaH, gene thaH (BTH_II1673), UniProt Q2T4N2
  Cofactors: pantetheine 4'-phosphate
  Location: Cytoplasm
  Function: Involved in production of the polyketide antibiotic thailandamide.
  Evidence for the pathway: curator inference (PMID:20853892)
Member: Polyketide synthase ThaQ, gene thaQ (BTH_II1664), UniProt Q2T4P1
  Cofactors: pantetheine 4'-phosphate
  Location: Cytoplasm
  Function: Involved in production of the polyketide antibiotic thailandamide.
  Evidence for the pathway: curator inference (PMID:20853892)

Pathway: Antibiotic biosynthesis in Burkholderia thailandensis (strain ATCC 700388 / DSM 13276 / CCUG 48851 / CIP 106301 / E264).
